A mathematical model

Component GnRH
  GnRH = {0.5 if time >= 0 and time < 0.0666667; 0 if time >= 0.0666667 and time < 0.4; 0.5 if time >= 0.4 and time < 0.466667; 0 if time >= 0.466667 and time < 2.46667; 0.5 if time >= 2.46667 and time < 2.53333; 0 if time >= 2.53333 and time < 2.61667; 0.5 if time >= 2.61667 and time < 2.68333; 0 if time >= 2.68333 and time < 4.68333; 0.5 if time >= 4.68333 and time < 4.75; 0 if time >= 4.75 and time < 4.91667; 0.5 if time >= 4.91667 and time < 4.98333; 0 if time >= 4.98333 and time < 6.98333; 0.5 if time >= 6.98333 and time < 7.06667; 0 if time >= 7.06667 and time < 7.73333; 0.5 if time >= 7.73333 and time < 7.8; 0 if time >= 7.8 and time < 9.8}
Component F
  values: F = 1
  d(F)/dtime = kbf * B - kfb * F * GnRH
Component B
  values: B = 0
  d(B)/dtime = kfb * F * GnRH - kbf * B
Component R
  values: R = 2115
  d(R)/dtime = s - (a1 + a2 * B) * R
Component C
  values: C = 0
  d(C)/dtime = (a1 + a2 * B) * R
Component model_parameters
  values: kfb = 19.35 second order rate constant, kbf = 9.91 first order rate constant, a1 = 0.0328 first order rate constant, a2 = 0.083 first order rate constant, s = 6.8 first order rate constant

This is A mathematical model of luteinizing hormone release from ovine pituitary cells in perifusion (CellML model, repository ModelEngineering/ExplorerSB).

Publication: PMID 9843750

The CellML model presented here represents the third model from the published paper which describes the basic dynamics of GnRH-receptor binding in the pituitary and the subsequent release of LH (as in the first core model) however in this third model the constant addition of LH to the releasable pool is removed such that it becomes exhaustable (as in the second model) and also the desensitised receptor is removed. The CellML model runs in COR and OpenCell to replicate the published results. The units have been checked and they are consistent.
ABSTRACT: We model the effect of gonadotropin-releasing hormone (GnRH) on the production of luteinizing hormone (LH) by the ovine pituitary. GnRH, released by the hypothalamus, stimulates the secretion of LH from the pituitary. If stimulus pulses are regular, LH response will follow a similar pattern. However, during application of GnRH at high frequencies or concentrations or with continuous application, the pituitary delivers a decreased release of LH (termed desensitization). The proposed mathematical model consists of a system of nonlinear differential equations and incorporates two possible mechanisms to account for this observed behavior: desensitized receptor and limited, available LH. Desensitization was provoked experimentally in vitro by using ovine pituitary cells in a perifusion system. The model was fit to resulting experimental data by using maximum-likelihood estimation. Consideration of smaller models revealed that the desensitized receptor is significant. Limited, available LH was significant in three of four chambers. Throughout, the proposed model was in excellent agreement with experimental data.
The original paper reference is cited below:
A mathematical model of luteinizing hormone release from ovine pituitary cells in perifusion, K. Heinze, R. W. Keener, and A. R. Midgley, Jr., 1998, American Journal of Physiology, 275, E1061-E1071. PubMed ID: 9843750